# Transport of succinate (L-tartrate/succinate antiporter, ttdT, UniProt Q8XBK4)

Organism: Escherichia coli O157:H7

## Function
Involved in transporter activity. Catalyzes the uptake of tartrate in exchange for intracellular succinate. Essential for anaerobic L-tartrate fermentation.

## Transport
Tartaric acid: Periplasmic Space => Cytosol; Succinic acid: Periplasmic Space <= Cytosol; transporter in Inner Membrane